Xylulose
Rattus norvegicus, Comparative Toxicogenomics Database, MeSH D014996

Effects on cell and tissue processes:
- [Benzo(a)pyrene affects pentose metabolic process] which results in increased abundance of Xylulose, in Lung (PMID 36736873)
